A drug

## Properties
Formula: C230H321N64O124P19S19
Exact mass: 7159.0488
Mol weight: 7164.15
Type: Antisense oligonucleotide

## Efficacy
Growth hormone receptor antagonist

## Targets
GHR (mRNA)

## Pathways of the targets
Cytokine-cytokine receptor interaction (hsa04060)
Neuroactive ligand-receptor interaction (hsa04080)

The drug described above: Atesidorsen (USAN/INN)
KEGG drug D11161

## Classification
Target-based classification of drugs > Cytokines and receptors > Cytokine receptors > CSF and other factor receptors > GHR

## Comment
Treatment of acromegaly

## Cross-references
CAS: 872063-57-5
PubChem: 376219085
